Glycan: Disialyl Lewis a
KEGG glycan G01148
Also called: (Gal)2 (Glc)1 (GlcNAc)1 (LFuc)1 (Neu5Ac)2 (Cer)1

[Properties]
Mass: 1418.3 (Cer)
Composition: (Gal)2 (Glc)1 (GlcNAc)1 (LFuc)1 (Neu5Ac)2 (Cer)1

[Classification]
Cancer-associated carbohydrates [br08441.html] > Glycosphingolipid

[Cross-references]
CCSD
GlyTouCan: G50887TF
JCGGDB: JCGG-STR026981
LipidBank: GSG1246
GlycoEpitope: EP0040

[References]
Nudelman E et al. Novel fucolipids of human adenocarcinoma: disialosyl Lea antigen (III4FucIII6NeuAcIV3NeuAcLc4) of human colonic adenocarcinoma and the monoclonal antibody (FH7) defining this structure. J Biol Chem 261:5487-95 (1986) PMID:3957932
